xylan degradation locus of Bacteroides ovatus (PUL0415)

Experimentally studied polysaccharide utilization locus (dbCAN-PUL).
Substrate: xylan
Direction: degradation
Organism: Bacteroides ovatus
Genome: AAXF02000034.1, 53978-62950
Loci: BACOVA_00557-BACOVA_00560
Evidence: microarray
PMID: 22205877
CAZyme families: GH20,GH20|CBM32
Paper: Recognition and degradation of plant cell wall polysaccharides by two human gut symbionts. 22205877, PLoS Biol. 2011 Dec;9(12):e1001221. doi: 10.1371/journal.pbio.1001221. Epub 2011 Dec 20.

Symbiotic bacteria inhabiting the human gut have evolved under intense pressure to utilize complex carbohydrates, primarily plant cell wall glycans in our diets. These polysaccharides are not digested by human enzymes, but are processed to absorbable short chain fatty acids by gut bacteria. The Bacteroidetes, one of two dominant bacterial phyla in the adult gut, possess broad glycan-degrading abilities. These species use a series of membrane protein complexes, termed Sus-like systems, for catabolism of many complex carbohydrates. However, the role of these systems in degrading the chemically diverse repertoire of plant cell wall glycans remains unknown. Here we show that two closely related human gut Bacteroides, B. thetaiotaomicron and B. ovatus, are capable of utilizing nearly all of the major plant and host glycans, including rhamnogalacturonan II, a highly complex polymer thought to be recalcitrant to microbial degradation. Transcriptional profiling and gene inactivation experiments revealed the identity and specificity of the polysaccharide utilization loci (PULs) that encode individual Sus-like systems that target various plant polysaccharides. Comparative genomic analysis indicated that B. ovatus possesses several unique PULs that enable degradation of hemicellulosic polysaccharides, a phenotype absent from B. thetaiotaomicron. In contrast, the B. thetaiotaomicron genome has been shaped by increased numbers of PULs involved in metabolism of host mucin O-glycans, a phenotype that is undetectable in B. ovatus. Binding studies of the purified sensor domains of PUL-associated hybrid two-component systems in conjunction with transcriptional analyses demonstrate that complex oligosaccharides provide the regulatory cues that induce PUL activation and that each PUL is highly specific for a defined cell wall polymer. These results provide a view of how these species have diverged into different carbohydrate niches by evolving genes that target unique suites of available polysaccharides, a theme that likely applies to disparate bacteria from the gut and other habitats.

Genes in order:

BACOVA_00557, 1-1731 (-): transporter, TC 8.A.46.1.1
BACOVA_00558, 1731-4475 (-): transporter, TC 1.B.14.6.1
BACOVA_00559, 4574-6649 (-): CAZyme, GH20
BACOVA_00560, 6649-8973 (-): CAZyme, GH20 + CBM32